Organism: Leptospira interrogans serogroup Icterohaemorrhagiae serovar Lai (strain 56601)

Member: tRNA (guanine-N(7)-)-methyltransferase, gene trmB (LA_0140), UniProt Q8F9Q1, EC 2.1.1.33
  guanosine(46) in tRNA + S-adenosyl-L-methionine = N(7)-methylguanosine(46) in tRNA + S-adenosyl-L-homocysteine [RHEA:42708]
  Function: Catalyzes the formation of N(7)-methylguanine at position 46 (m7G46) in tRNA.
  Evidence for the pathway: by sequence model

Pathway: N(7)-methylguanine-tRNA biosynthesis (trna modification) in Leptospira interrogans serogroup Icterohaemorrhagiae serovar Lai (strain 56601).
